lysine tyrosylquinone
Homo sapiens, Comparative Toxicogenomics Database, MeSH C100796

Lysine tyrosylquinone results in increased activity of protein:
- MMP14 (PMID 24014025)
